Candidate Homo sapiens genes, from OCR of the figure and alias matching: EGFR, PTEN, MDM2, TSC2, TSC1, RHEB, TFEB, ULK1, ULK2, ATG10, BNIP3, ATG12, BNIP3L, ATG5, SESN3, ATG7, UVRAG, ATG14, VPS11, VPS18

Caption: Schematic process of the autophagic pathway. Autophagy consists of the following stages: induction, phagophore nucleation, elongation, and completion; fusion to lysosome, degradation, and recycling. Receptor tyrosine kinases (EGF (epidermal growth factor receptor), PDGF (platelet-derived growth factor receptor), and VEGF (vascular endothelial growth factor receptor)) stimulate the RAS/RAS/ERK and PI3K/AKT signaling pathways, which traduce signals to activate transcription factors, such as transcription factor EB (TFEB), FOXO, P53, and NF-кB, which regulate the expression of genes that are key for autophagy induction. Then, the activation of AKT inhibits autophagic death by activating the mTORC1 complex, which contains mTOR. During nutrient deprivation, AMPK stimulates autophagy by phosphorylation of ULK1 and suppression of mTORC1, which inhibits autophagy by inactivating ULK1. Autophagy can also be induced by hypoxic conditions through HIF activation. Autophagosome biogenesis starts with the formation of an initiation membrane, derived from the endoplasmic reticulum (ER) or other cellular membrane sources. Vesicle nucleation requires the activity of the PI3K-III/Beclin-1 complex. The completion and expansion of the autophagosome requires the Atg5/Atg12/Atg16 and LC3-PE proteins. Mature autophagosome fuses with a lysosome to form the autophagosome, which requires the action of proteins, such as Rab7, UVRAG, and Lamp 1, 2; finally, p62/SQSTM1 is required for the degradation and recycling of the cellular components. Black arrows (↓) indicate activation, and black truncated arrows (⊥) indicate inhibition. Blue arrows (↓) indicate the process of the autophagic pathway.
Paper: Autophagy as a Potential Therapy for Malignant Glioma. Angel Escamilla-Ramírez, et al. Pharmaceuticals (Basel). 2020 Jul;13(7):156. PMC7407942, F1
Pathway figure: Schematic process of the autophagic pathway
